FABP7, fatty acid binding protein 7, brain (Macaca mulatta)

Lipid-related gene in the LIPID MAPS Proteome Database (LMP014084). Gene ID 713762. UniProt F6TB55.

Alternate names: fatty acid-binding protein, brain;
Map Location: chromosome:4
Similarity: Belongs to the calycin superfamily. Fatty-acid binding protein (FABP) family.
KEGG pathways: PPAR signaling pathway
GO function: lipid binding (IEA); transporter activity (IEA)
GO process: cell proliferation in forebrain (IEA); neurogenesis (IEA); prepulse inhibition (IEA)
GO component: cell projection (IEA); neuronal cell body (IEA)
Domains: Calycin; Calycin-like; Cytosolic fatty-acid binding; Lipocalin/cytosolic fatty-acid binding domain